Organism: Homo sapiens

Regulation collected from pathway and interaction resources:
1. ATM (Serine-protein kinase ATM) acts on [this gene product] [SPIKE; PMID 17525332]
2. FOXP3 (Forkhead box protein P3) regulates transcription of [this gene product] [HTRIdb; PMID 20554955]
3. Binding partners, no direction known: IFT81 [HINT, HuRI; PMID 33961781]

Intercellular roles and location: intracellular

Target: IFT74
Identifier: Q96LB3
Protein name: Intraflagellar transport protein 74 homolog